Bcl3: innate immunity interactions
Curated in InnateDB. Organism: Mus musculus.

Bcl3 interacts with Nfkb1 (physical association). pull down, epithelial cell, embryonic kidney cell line, PMID 24459141
Bcl3 physically interacts with Stat3 (physical interaction; Bcl3 dna). chromatin immunoprecipitation assays, fibroblast, embryonic fibroblast cell line, PMID 18065416